RABGGTB (Rab geranylgeranyltransferase, beta subunit)
Signalling relations curated in SPIKE. Organism: Homo sapiens.

Upstream: MYC activates (+) RABGGTB by transcription regulation. MYC putative target genes [Zeller 2006, PMID 17093053]
Interacts with: ARAF (Y2H) [PMID 12620389, 17145710]